PHKA2 (phosphorylase kinase, alpha 2 (liver))
Signalling relations curated in SPIKE. Organism: Homo sapiens.

- Member of: PHKA (family)
- Interacts with: SMAD9 (Y2H) [PMID 15231748]